# Cilgavimab Action Pathway (PW127576)

Organism: Homo sapiens
Category: Drug Action

## Description
Cilgavimab is an extended half-life recombinant monoclonal IgG1κ antibody directed against the SARS-CoV-2 spike glycoprotein for COVID-19 prophylaxis in individuals who are unable to undergo COVID-19 immunization. It is produces in Chinese hamster ovary cells derived from a neutralizing antibody isolated from a patient with a natural history of SARS-CoV-2 infection and modified through targeted amino acid substitutions. It is commonly taken with tixagevimab, and was issued FDA emergency use authorization on December 9, 2021. SARS-CoV-2 enters host cells via the interaction between the trimeric spike (S) glycoprotein and host cell angiotensin-converting enzyme 2 (ACE2). Cilgavimab inhibits S glycoprotein by blocking the interaction between it and the host ACE2 protein. This inhibits the binding and entry of the virion into the host cell. This prevents viral replication and propagation.

## Proteins
Angiotensin-converting enzyme 2 (ACE2, Q9BYF1)

## Compounds and other labels in the diagram
Chloride ion; Glycoprotein; Inhibition; Magnesium; Manganese; Protein; Ribosome; Zinc (II) ion

## References
PMID 32651581, PMID 32668443, PMID 34548634, PMID 29126136